Pathway figure: Putative regulatory mechanisms of the FNM process
Paper: RNA-seq Analysis Reveals Gene Expression Profiling of Female Fertile and Sterile Ovules of Pinus Tabulaeformis Carr. during Free Nuclear Mitosis of the Female Gametophyte. Yang Yao, et al. Int J Mol Sci. 2018 Aug;19(8):2246. PMC6122031, F9
Automatic matches of the figure's words to Homo sapiens gene names (unchecked): 108348016, MYB, APC

Caption: Diagram of the putative regulatory mechanisms of the FNM process. External signals are sensed by FG and may trigger the FNM process. The DEGs, which are found in comparison between developing and abortive ovules, are involved in phytohormone pathways and the cell cycle process. The phytohormone pathway contains the following genes involved in auxin biosynthesis (YUC and ASA), auxin signal transduction (AUX1, ARF, AUX/IAA and SAUR), cytokinin degradation (CKX) and signal transduction (CER1/AHK, AHP and A-ARR), ABA biosynthesis (NCED) and signal transduction (PYR/PYL and ABF). The gene expression may also regulate the cell cycle process by up- or down-regulated key genes, such as genes encoding CDKB, ICK1, APC/C and MCM proteins. The line arrow indicates direct interaction between subjects. The dot line arrow suggests the indirect influence or abbreviated multi-step between two subjects. ABF, ABA responsive element binding factor; AHK, Arabidopsis histidine kinase; AHP, Arabidopsis histidine phosphotransfer protein; ARF, auxin response factor; AUX1, AUXIN1; APC/C, anaphase-promoting complex/cyclosome; ASA, anthranilate synthase; CDK, cyclin-dependent kinase; CKX, cytokinin oxidases/dehydrogenases; CRE1, cytokinin response 1; CYC, cyclin; ICK, CDK inhibitory protein; MCM, minichrome maintenance; NCED, 9-cis-Epoxycarotenoid dioxygenase; PYL, PYR1-Like protein; PYR, pyrabactin resistance 1 protein; SAUR, small auxin-up RNA; YUC, YUCCA.
